marimastat
Homo sapiens, Comparative Toxicogenomics Database, MeSH C100342

Interactions in context:
- marimastat inhibits the reaction [GRP protein results in increased cleavage of and results in increased secretion of AREG protein] (PMID 15342401)
- marimastat inhibits the reaction [GRP protein results in increased cleavage of and results in increased secretion of TGFA protein] (PMID 15342401)
- marimastat inhibits the reaction [Oxygen deficiency results in increased expression of MMP2 protein] (PMID 22340517)

Effects on cell and tissue processes:
- marimastat inhibits the reaction [Viper Venoms results in increased blood coagulation], in Plasma (PMID 33412251)
- [varespladib co-treated with marimastat] inhibits the reaction [Viper Venoms results in increased blood coagulation], in Plasma (PMID 33412251)
